Suggested mechanism of action of morusin in MDI-stimulated 3T3-L1 cells and primary adipocytes
Morusin Functions as a Lipogenesis Inhibitor as Well as a Lipolysis Stimulator in Differentiated 3T3-L1 and Primary Adipocytes. Mi Rim Lee, et al. Molecules. 2018 Aug;23(8):2004. PMC6222347, F7

Suggested mechanism of action of morusin in MDI-stimulated 3T3-L1 cells and primary adipocytes. In this scheme, (A) anti-lipogenic effects of morusin are thought to be exerted via the inhibition of adipogenic transcription factors and lipogenic proteins, recovery of G0/G1 arrest in cell cycle, and the regulation of the MAPK signaling pathway. (B) Anti-lipolytic effects of morusin are thought to stimulate the activation of lipolytic proteins.

Possible Homo sapiens genes, matched automatically to the figure's text: CEBPA, FAS, MAG, EPO
Possible Mus musculus genes, matched automatically to the figure's text: Cebpa, Fas, Tag, Hsl1, Mag, Epo
